Target: MOV10
Organism: Homo sapiens
Identifier: Q9HCE1
Protein name: RNA helicase MOV-10

Regulation collected from pathway and interaction resources:
ATM (Serine-protein kinase ATM) acts on MOV10 [SPIKE; PMID 17525332]
AR (Androgen receptor) regulates transcription of MOV10 [HTRIdb; PMID 20610535]
Binding partners, no direction known: AGO1 [HINT, InnateDB; PMID 17932509, 22791714]; BMI1 [HINT, IntAct; PMID 20543829, 34316702]; CBX6 [HINT, IntAct; PMID 20543829, 33961781]; CBX7 [HINT, IntAct; PMID 20543829, 33961781]; EIF2AK2 [HINT, InnateDB, IntAct; PMID 21903422, 32707033]

Intercellular roles and location: ecm, extracellular, intracellular